MNXR120534: benzaldehyde dehydrogenase (NADP(+))

Reaction: 3-hydroxy-5-methyl-benzoate (MNXM164233) + 2 H(+) (MNXM1) + NADPH (MNXM738702) = 3-hydroxy-5-methylbenzaldehyde (MNXM164234) + NADP(+) (MNXM5) + H2O (WATER)
Mass and charge balanced.
Compounds:
- 3-hydroxy-5-methyl-benzoate (MNXM164233; metacycM:CPD-18275), C8H7O3, charge -1, SMILES CC1=CC(C(=O)[O-])=CC(O)=C1
- H(+) (MNXM1; mnx:PROTON), H, charge 1, SMILES [H+]
- NADPH (MNXM738702; chebi:57783), C21H26N7O17P3, charge -4, SMILES NC(=O)C1=CN([C@@H]2O[C@H](COP(=O)([O-])OP(=O)([O-])OC[C@H]3O[C@@H](N4C=NC5=C4N=CN=C5N)[C@H](OP(=O)([O-])[O-])[C@@H]3O)[C@@H](O)[C@H]2O)C=CC1
- 3-hydroxy-5-methylbenzaldehyde (MNXM164234; metacycM:CPD-18279), C8H8O2, charge 0, SMILES CC1=CC(O)=CC(C=O)=C1
- NADP(+) (MNXM5; chebi:58349), C21H25N7O17P3, charge -3, SMILES NC(=O)C1=CC=C[N+]([C@@H]2O[C@H](COP(=O)([O-])OP(=O)([O-])OC[C@H]3O[C@@H](N4C=NC5=C4N=CN=C5N)[C@H](OP(=O)([O-])[O-])[C@@H]3O)[C@@H](O)[C@H]2O)=C1
- H2O (WATER; mnx:WATER), H2O, charge 0, SMILES [H]O[H]
EC numbers: 1.2.1.7 (benzaldehyde dehydrogenase (NADP(+)))

The same reaction in each source database:
- MetaCyc RXN-16956: 3-hydroxy-5-methylbenzaldehyde + NADP+ + H2O => 3-hydroxy-5-methyl-benzoate + NADPH + 2 H+
- ModelSEED rxn45013: H2O + NADP + 3-hydroxy-5-methylbenzaldehyde = NADPH + 2 H+ + 3-hydroxy-5-methyl-benzoate
